# The Transmembrane Emp24 Domain-containing Protein (TMED) Family (TC 9.B.188)

Transporter Classification Database family. Class 9: Incompletely Characterized Transport Systems; subclass 9.B: Putative transport proteins. 10 transport systems.

9.B.188.1.1  The transmembrane (2 TMSs, N- and C-termini) Emp24 domain-containing protein 1, TMED1 of 227 aas.
Example: TMED1 of Homo sapiens [Animals]
Protein: TMED1 (Q13445) - Transmembrane emp24 domain-containing protein 1 - Homo sapiens (Human) - 1 TMS - Cell membrane / Single-pass type I membrane protein

9.B.188.1.2  The transmembrane (2 TMSs, N- and C-termini) Emp24 domain-containing protein 2, TMED2 or RNP24 of 201 aas. A role for TMED2 in liver health has been suggested (Hou et al. 2017). The structure, topology, and dynamics of membrane-inserted polypeptides and lipids have been examined by solid-state NMR spectroscopy, specifically with respect to the transmembrane domains of the DQ Beta-1 subunit of the MHC II receptor and the COP I protein, p24 (Salnikov et al. 2019). The role of the p24/transmembrane emp24 domain (TMED) family of cargo receptors in development and disease has been reviewed (Aber et al. 2019). TMED2/emp24 is required in both the chorion and the allantois for placental labyrinth layer development involving membrane fusion (Hou and Jerome-Majewska 2018). Circular RNA circ_0008305 aggravates hepatocellular carcinoma growth through binding to miR-186 and inducing TMED2 (Zhang et al. 2022). TMED2 induces cisplatin resistance in breast cancer by targeting the KEAP1-Nrf2 pathway (Liang et al. 2023). TMED2 promotes glioma tumorigenesis by being involved in EGFR recycling transport (Sun et al. 2024).
Example: TMED2 of Homo sapiens [Animals]
Protein: TMED2 (Q15363) - Transmembrane emp24 domain-containing protein 2 - Homo sapiens (Human) - 2 TMS - Cytoplasmic vesicle membrane / Single-pass type I membrane protein
Structures: 5AZW

9.B.188.1.3  The transmembrane (2 TMSs, N- and C-termini) Emp24 domain-containing protein 3, TMED3 of 217 aas. TMED3 plays a role in esophageal carcinomas (Kattner 2023). It has a potential role in vesicular protein trafficking, mainly in the early secretory pathway, and it contributes to the coupled localization of TMED2 and TMED10 in the cis-Golgi network (Emery et al. 2000). It may regulate the progression of breast cancer (Yang et al. 2023). TMED3 stabilizes SMAD2 by counteracting NEDD4-mediated ubiquitination to promote ovarian cancer (Chen et al. 2024).
Example: TMED3 of Homo sapiens [Animals]
Protein: TMED3 (Q9Y3Q3) - Transmembrane emp24 domain-containing protein 3 - Homo sapiens (Human) - Endoplasmic reticulum-Golgi intermediate compartment membrane / Single-pass type I membrane protein

9.B.188.1.4  Transmembrane emp24 domain-containing protein 10 precursor, Tmed10 or TMP21, of 219 aas and 2 TMSs, N- and C-terminal. It is involved in vesicular protein trafficking in the early secretory pathway, probably as a cargo receptor at the lumenal side for incorporation of secretory cargo molecules into transport vesicles (Luo et al. 2011). The TMP21 transmembrane domain promotes its association with the presenilin complex that results in decreased gamma-cleavage activity (Pardossi-Piquard et al. 2009). Thus, TMP21 is a presenilin complex component that modulates gamma-secretase but not epsilon-secretase activity (Chen et al. 2006). TMP21 modulates cell growth of papillary thyroid cancer cells by inducing autophagy through activation of the AMPK/mTOR pathway (Xu et al. 2015). TMED2 may regulate inflammation in lung adenocarcinoma (LUAD) through the TLR4/NF-kappaB signaling pathway and enhance the proliferation, development, and prognosis of LUAD by regulating inflammation (Feng et al. 2022). It is present in alterred amounts upon acute kidney damage following Covid-19 infection (Paranjpe et al. 2023). Transmembrane p24 trafficking protein 10 (TMED10) inhibits mitochondrial damage and protects neurons in ischemic stroke via the c-Jun N-terminal kinase (JNK) signaling pathway (Li et al. 2023). TMED10 mediates the trafficking of insulin-like growth factor 2 along the secretory pathway for myoblast differentiation (Li et al. 2023).
Example: Tmed10 of Homo sapiens
Protein: TMED10 (P49755) - Transmembrane emp24 domain-containing protein 10 - Homo sapiens (Human) - 2 TMS - Golgi apparatus / Single-pass type I membrane protein

9.B.188.1.5  Transmembrane emp24 domain-containing protein, eclair or Eca, of 216 aas and 2 TMSs, N- and C-terminal. Eca and Bai are essential, though not redundant, for dorsoventral patterning of the embryo. They are required during early embryogenesis for the activity of maternal Tkv receptor (TC# 8.B.23.1.27), while the zygotic Tkv is not affected (Bartoszewski et al. 2004). It may also be involved in Golgi organization (Kondylis et al. 2011). Ecla and Bai are involved in the early secretory pathway of Wingless/Wnt, but only Bai interacts with wingless (Wg) (Li et al. 2015).
Example: EMP24 of Drosophila melanogaster (Fruit fly)
Protein: eca (Q9I7K5) - Transmembrane emp24 domain-containing protein eca - Drosophila melanogaster (Fruit fly) - 2 TMS - Endoplasmic reticulum membrane / Single-pass type I membrane protein

9.B.188.1.6  Transmembrane emp24 domain-containing protein Baiser or Bai, of 206 aas and 2 TMSs, N- and C-terminal. Eca (TC# 9.B.188.1.5) and Bai are essential, though not redundant, for dorsoventral patterning of the embryo (Bartoszewski et al. 2004). They are specifically required during early embryogenesis for the activity of the maternal Kkv receptor, while the zygotic Tkv is not affected. Ecla and Bai are involved in the early secretory pathway of Wingless/Wnt, but only Bai interacts with wingless (Wg) (Li et al. 2015).
Example: Bai of Drosophila melanogaster
Protein: bai (Q8SXY6) - Transmembrane emp24 domain-containing protein bai - Drosophila melanogaster (Fruit fly) - 2 TMS - Membrane / Single-pass type I membrane protein

9.B.188.1.7  p24 protein (EMP24-1; GP25) of 210 aas and 2 TMSs, N- and C-terminal. It is a cargo receptor involved in ER to golgi vesticle transport (Carney and Bowen 2004). The p24/transmembrane emp24 domain (TMED) family of cargo receptors has been shown to be important in development and disease (Aber et al. 2019).
Example: p24 of Drosophila melanogaster (Fruit fly)
Protein: p24-1 (Q9VYT6) - RE49489p - Drosophila melanogaster (Fruit fly) - Membrane / Single-pass type I membrane protein

9.B.188.1.8  Transmembrane emp24 domain-containing protein 7, TMED7, of 224 aas and 2 TMSs, N- and C-terminal. It plays a role in vesicular protein trafficking, mainly in the early secretory pathway. It appears to function in the biosynthesis of secreted cargo including processing and post-translational modifications and thereby in embyogenesis (Nie et al. 2020).
Example: TMED7 of Homo sapiens
Protein: TMED7 (Q9Y3B3) - Transmembrane emp24 domain-containing protein 7 - Homo sapiens (Human) - 2 TMS - Endoplasmic reticulum membrane / Single-pass type I membrane protein

9.B.188.1.9  Transmembrane emp24 domain-containing protein 9 of 235 aas and 2 TMSs, N- and C-terminal, TMED9. The secretory pathway is an intracellular highway for the vesicular transport of newly synthesized proteins that span the ER, Golgi, lysosome and cell surface membranes. A variety of cargo receptors, chaperones, and quality control proteins maintain the smooth flow of cargo along this route. Among these is vesicular transport protein TMED9, which belongs to the p24/transmembrane emp24 domain (TMED) family of proteins. It is expressed across vertebrate species (Roberts and Satpute-Krishnan 2022). The TMED family consists of structurally-related type I transmembrane proteins with a luminal N-terminal Golgi-dynamics domain, a luminal coiled-coil domain, a transmembrane domain and a short cytosolic C-terminal tail that binds COPI and COPII coat proteins. TMED9, like other members of the TMED family, was first identified as an abundant constituent of the COPI and COPII coated vesicles that mediate traffic between the ER and the Golgi. TMED9 is typically purified in hetero-oligomers together with TMED family members, suggesting that it may function as part of a complex. TMED family members play various roles in secretory pathway homeostasis including secreted protein processing, quality control and degradation of misfolded proteins, and post-Golgi trafficking. In particular, TMED9 has been implicated in autophagy, lysosomal sorting, viral replication and cancer (Roberts and Satpute-Krishnan 2022). TMED9, a member of the TMED/p24 family that transports, modifies, and packs proteins and lipids into vesicles for delivery to specific locations, is important in innate immune signaling via the ER-Golgi cargo pathway. TMED9 has been implicated in various cancer types, and is a prognostic biomarker for epithelial ovarian cancer (Han et al. 2022).
Example: TMED9 of Homo sapiens
Protein: TMED9 (Q9BVK6) - Transmembrane emp24 domain-containing protein 9 - Homo sapiens (Human) - 2 TMS - Endoplasmic reticulum membrane / Single-pass type I membrane protein

9.B.188.1.10  Tmed10 of 209 aas and 2 TMSs, N- and C-terminal. Tmed10 deficiency results in impaired exocrine pancreatic differentiation in zebrafish larvae. The importance of appropriate beta-catenin signaling in exocrine pancreas development has been established (Tao et al. 2023).
Example: Tmed10 of Danio rerio (alterntive names: Brachidanio rerio, Brachydanio rerio frankei, Cyprinus rerio. Danio frankei)
Protein: tmed10 (Q6NWI7) - Tmed10 protein - Danio rerio (Zebrafish) - 2 TMS - Endoplasmic reticulum membrane / Single-pass type I membrane protein